Comparative transcriptome and potential antiviral signaling pathways analysis of the gills in the red swamp crayfish, Procambarus clarkii infected with White Spot Syndrome Virus (WSSV)
Comparative transcriptome and potential antiviral signaling pathways analysis of the gills in the red swamp crayfish, Procambarus clarkii infected with White Spot Syndrome Virus (WSSV). Zhi-Qiang Du, et al. Genet Mol Biol. 2017 Jan-Mar;40(1):168-180. PMC5409774, F5

. Significant differentially expressed genes (DEGs) identified by KEGG as involved in the apoptosis signaling pathway. Red boxes indicate significantly increased expression, green boxes indicate significantly decreased expression and blue boxes indicate unchanged expression.

Text mining of the figure suggests these Homo sapiens genes: FAS, FADD, TRADD, TRAF2, BID, ENDOG, MYD88, APAF1, NGF, BAD, IL3, ATM, BAX, CA1
